Glycolysis in Clavibacter michiganensis subsp. michiganensis (strain NCPPB 382)

Class: Carbohydrate degradation

Sub-pathway: pyruvate from D-glyceraldehyde 3-phosphate
Step 2 of 5: Phosphoglycerate kinase, gene pgk (CMM_1743), UniProt A5CRT6, EC 2.7.2.3
  (2R)-3-phosphoglycerate + ATP = (2R)-3-phospho-glyceroyl phosphate + ADP [RHEA:14801]
  Location: Cytoplasm
  Evidence for the pathway: by sequence model
Step 3 of 5: 2,3-bisphosphoglycerate-dependent phosphoglycerate mutase, gene gpmA (CMM_2495), UniProt A5CTZ0, EC 5.4.2.11
  (2R)-2-phosphoglycerate = (2R)-3-phosphoglycerate [RHEA:15901]
  Function: Catalyzes the interconversion of 2-phosphoglycerate and 3-phosphoglycerate.
  Evidence for the pathway: by sequence model
Step 4 of 5: Enolase, gene eno (CMM_2263), UniProt A5CTA8, EC 4.2.1.11
  (2R)-2-phosphoglycerate = phosphoenolpyruvate + H2O [RHEA:10164]
  Cofactors: Mg(2+)
  Location: Cytoplasm. Secreted. Cell surface
  Evidence for the pathway: by sequence model
